A compound

[Properties]
- Formula: C20H30O3
- Exact mass: 318.2195
- Mol weight: 318.45

This compound is 11alpha,17beta-Dihydroxy-17-methylandrost-4-en-3-one.
KEGG compound C14555
Also called: 11alpha-Hydroxy-17alpha-methyltestosterone

[Cross-references]
- CAS: 1807-02-9
- PubChem: 17395555
- ChEBI: 34138
- J-GLOBAL: J199.630D
